Disease: Rotaviral enteritis
KEGG disease H00975
Also called: Rotaviral gastroenteritis
Category: Viral infectious disease

Rotaviral enteritis is the main diarrheal disease in infants caused by rotavirus infection. Rotaviruses are members of the Reoviridae family and contain genomes consisting of eleven segments of double-stranded RNA. Rotavirus is transmitted primarily via the fecal-oral route.

[Pathogens]
Rotavirus A
Human rotavirus B
Rotavirus C
NSP4 enterotoxin [VG:7011361]

[Drugs]
Live attenuated human rota virus vaccine, oral
Rotavirus vaccine, live, oral, pentavalent

[Classification]
Human diseases in ICD-11 classification > 01 Certain infectious or parasitic diseases > Gastroenteritis or colitis of infectious origin > Viral intestinal infections > 1A22  Gastroenteritis due to Rotavirus
Genome-based classification of infectious diseases > Viral infections > Infections caused by dsRNA viruses

[Cross-references]
ICD-11: 1A22
ICD-10: A08.0
MeSH: D012400

[References]
Leung AK and Pai CH. Rotavirus gastroenteritis. J Diarrhoeal Dis Res 6:188-207 (1988) PMID:2855916
Ogden KM et al. Rotavirus RNA polymerases resolve into two phylogenetically distinct classes that differ in their mechanism of template recognition. Virology 431:50-7 (2012) doi:10.1016/j.virol.2012.05.011
Crawford SE et al. Rotavirus infection. Nat Rev Dis Primers 3:17083 (2017) doi:10.1038/nrdp.2017.83
